Kisspeptin-13
KEGG compound C16092

## Properties
  Sequence: Leu Pro Asn Tyr Asn Trp Asn Ser Phe Gly Leu Arg Phe-NH2
  Type: Peptide
  Organism: Homo sapiens

## Classification
  Bioactive peptides > Hypothalamic hormones > Metastin

## Cross-references
  PubChem: 47205402
  ChEBI: 80306
  NIKKAJI: J1.611.231C
